Complex: Amylin receptor 3 complex
Organism: Mus musculus
Complex Portal accession: CPX-3237
Also called: Amylin receptor AMY3, CALCR/RAMP3; AMY3 complex
Assembly: Heterodimer

A transmembrane, G-protein-coupled signalling receptor complex that serves as receptor for the amylin polypeptides (Amy). Amylin is produced in beta-islet cells of the pancreas. It is implicated in selective inhibition of insulin-stimulated glucose utilization and glycogen deposition in muscle, gastric emptying, gastric acid secretion, postprandial glucagon secretion and food intake and aids weight loss. CALCR only acts as amylin receptor when bound by RAMP proteins. In the absence of RAMP proteins, CALCR functions as calcitonin receptor. Unlike the calcitonin receptor-like receptors (CPX-3149, CPX-3150, CPX-3151), the calcitonin receptor can migrate to the plasma membrane without guidance from RAMP proteins.

Gene Ontology: amylin receptor complex 3 (GO:0150058); adenylate cyclase-activating G-protein coupled receptor signaling pathway (GO:0007189); amylin binding (GO:0097645); amylin receptor 3 signaling pathway (GO:0150061); amylin receptor activity (GO:0097643)

Components:
1. Calcr (Calcitonin receptor, UniProt Q60755), 1 copy
2. Ramp3 (Receptor activity-modifying protein 3, UniProt Q9WUP1), 1 copy

Ligands: Amylin (Amy, P12968-PRO_0000004113)
Evidence: biological system reconstruction evidence based on inference from background scientific knowledge used in manual assertion (ECO:0005547)